MNXR167372: reaction in the MetaNetX namespace

Reaction: (5Z,8Z,11Z,14Z)-eicosatetraenoyl-CoA + 1-O-octadecyl-sn-glycero-3-phosphocholine = CoA + 1-O-octadecyl-2-(5Z,8Z,11Z,14Z)-eicosatetraenoyl-sn-glycero-3-phosphocholine
Mass and charge balanced.

The same reaction in each source database:
- Rhea 37747: 1-O-octadecyl-sn-glycero-3-phosphocholine + (5Z,8Z,11Z,14Z)-eicosatetraenoyl-CoA = 1-O-octadecyl-2-(5Z,8Z,11Z,14Z)-eicosatetraenoyl-sn-glycero-3-phosphocholine + CoA
